Cd2ap, Nphs1 mouse PMID:11733379
Organism: Mus musculus
Type: Gene Ontology causal activity model

Activities:
1. activity of Cd2ap [PMID 11733379]
   occurs in: slit diaphragm [PMID 11733379]

2. activity of Cd2ap [PMID 11733379]
   occurs in: podocyte [PMID 11733379]

3. protein binding, enabled by Cd2ap [PMID 11733379]

4. protein binding, enabled by Nphs1 [PMID 11733379]

Gene products: Cd2ap, Nphs1